Drug: Lerodalcibep (USAN/INN)
KEGG drug D13095
Also called: Lerodalcibep-liga; Lerochol (TN)

Properties
  Formula: C3427H5324N908O1045S40
  Exact mass: 77198.0203
  Mol weight: 77247.08
  Type: Peptide Bioengineered antibody mimetic
  Sequence: VSDVPRDLEV VAATPTSLLI SWDAPAEGYG YYRITYGETG GNSPVQEFTV PVSKGTATIS GLKPGVDYTI TVYAVEFDFP GAGYYHRPIS INYRTEGSGS GSDAHKSEVA HRFKDLGEEN FKALVLIAFA QYLQQAPFED HVKLVNEVTE FAKTCVADES AENCDKSLHT LFGDKLCTVA TLRETYGEMA DCCAKQEPER NECFLQHKDD NPNLPRLVRP EVDVMCTAFH DNEETFLKKY LYEIARRHPY FYAPELLFFA KRYKAAFTEC CQAADKAACL LPKLDELRDE GKASSAKQRL KCASLQKFGE RAFKAWAVAR LSQRFPKAEF AEVSKLVTDL TKVHTECCHG DLLECADDRA DLAKYICENQ DSISSKLKEC CEKPLLEKSH CIAEVENDEM PADLPSLAAD FVESKDVCKN YAEAKDVFLG MFLYEYARRH PDYSVVLLLR LAKTYETTLE KCCAAADPHE CYAKVFDEFK PLVEEPQNLI KQNCELFEQL GEYKFQNALL VRYTKKVPQV STPTLVEVSR NLGKVGSKCC KHPEAKRMPC AEDYLSVVLN QLCVLHEKTP VSDRVTKCCT ESLVNRRPCF SALEVDETYV PKEFNAETFT FHADICTLSE KERQIKKQTA LVELVKHKPK ATKEQLKAVM DDFAAFVEKC CKADDKETCF AEEGKKLVAA SQAALGL (Disulfide bridge: 155-164, 177-192, 193-203, 226-270, 271-279, 302-347, 348-355, 367-380, 381-391, 418-462, 463-471, 494-539, 540-550, 563-578, 579-589, 616-660, 661-669)

Efficacy
  Antihyperlipidemic

Diseases
  Heterozygous familial hypercholesterolemia
  Hypercholesterolemia

Targets
  PCSK9

Pathways of the targets
  Cholesterol metabolism (hsa04979)

Class
  Hypolipidemic agent
  DG01946  Hypolipidemic agent
  DG03128  Anti-PCSK9 antibody and siRNA

Classification
  Anatomical Therapeutic Chemical (ATC) classification > C CARDIOVASCULAR SYSTEM > C10 LIPID MODIFYING AGENTS > C10A LIPID MODIFYING AGENTS, PLAIN > C10AX Other lipid modifying agents > C10AX19 Lerodalcibep
  Drug groups > Hypolipidemic agent > DG01946  Hypolipidemic agent > DG03128  Anti-PCSK9 antibody and siRNA
  Target-based classification of drugs > Peptidases and inhibitors > Serine peptidases > Subtilisin family > PCSK9
  New drug approvals in the USA [br08319.html] > New molecular entities and new therapeutic biological products
  New drug approvals in the USA, Europe and Japan [br08328.html] > Approval dates by FDA, EMA and PMDA

Comment
  Treatment of hypercholesterolemia
  ATC code: C10AX19
  Product: D13095<US>

Cross-references
  CAS: 2250073-78-8
  PubChem: 508750765
